MetaCyc pathway: superpathway of D-glucarate and D-galactarate degradation

8 reactions in ModelSEED biochemistry, ordered through shared intermediates.

1. rxn01280 | (R)-Glycerate:NAD+ oxidoreductase | NAD + Glycerate <=> NADH + H+ + Tartronate semialdehyde | EC 1.1.1.60; dG'0 7.2 +/- 1.2 kcal/mol (openTECR)
2. rxn01281 | (R)-Glycerate:NADP+ oxidoreductase | NADP + Glycerate <=> NADPH + H+ + Tartronate semialdehyde | EC 1.1.1.60; dG'0 6.4 +/- 1.5 kcal/mol (dGPredictor)
3. rxn01990 | 5-Dehydro-4-deoxy-D-glucarate tartronate-semialdehyde-lyase | 5-Dehydro-4-deoxy-D-glucarate <=> Pyruvate + Tartronate semialdehyde | EC 4.1.2.20; dG'0 5.7 +/- 0.6 kcal/mol (eQuilibrator)
4. rxn01989 | D-Glucarate hydro-lyase | D-Glucarate <=> H2O + 5-Dehydro-4-deoxy-D-glucarate | EC 4.2.1.40
5. rxn03887 | galactarate hydro-lyase (5-dehydro-4-deoxy-D-glucarate-forming) | D-Mucic acid => H2O + 5-Dehydro-4-deoxy-D-glucarate | EC 4.2.1.42; dG'0 -8.6 +/- 0.3 kcal/mol (eQuilibrator)
6. rxn08647 | ATP:(R)-glycerate 2-phosphotransferase | ATP + Glycerate <=> ADP + H+ + 2-Phospho-D-glycerate | EC 2.7.1.-, 2.7.1.165, 2.7.1.31; dG'0 -1.6 +/- 0.2 kcal/mol (eQuilibrator)
7. rxn27397 | tartronate semialdehyde reductase | Glycerate + NAD-P-OR-NOP <=> H+ + Tartronate semialdehyde + NADH-P-OR-NOP | EC 1.1.1.60
8. rxn43403 | unnamed reaction | H2O => Glucarate | EC 4.2.1.40

Classes: Sugar Acid Degradation; Sugar Derivative Degradation; Carboxylate Degradation; Secondary Metabolite Degradation; Degradation/Utilization/Assimilation

Contained in: superpathway of microbial D-galacturonate and D-glucuronate degradation

Contains: D-galactarate degradation I; D-glucarate degradation I